KLF8 (Kruppel-like factor 8)
Signalling relations curated in SPIKE. Organism: Homo sapiens.

Upstream: SP1 activates (+) KLF8 by transcription regulation [Wang 2008, PMID 18353772]
Interacts with: CTBP2 (IP) [PMID 16713569]